Relations of Homo sapiens alpha-N-acetylneuraminosyl-(2->3)-beta-D-galactosyl-(1->3)-N-acetyl-beta-D-galactosaminyl-(1->4)-[alpha-N-acetylneuraminosyl-(2->3)]-beta-D-galactosyl-(1->4)-beta-D-glucosyl-(1<->1')-N-acylsphingosine(2-) in Recon X, through Pathway Commons
These relations were computed from reaction records, so a cited paper may support only one of the underlying steps.

alpha-N-acetylneuraminosyl-(2->3)-beta-D-galactosyl-(1->3)-N-acetyl-beta-D-galactosaminyl-(1->4)-[alpha-N-acetylneuraminosyl-(2->3)]-beta-D-galactosyl-(1->4)-beta-D-glucosyl-(1<->1')-N-acylsphingosine(2-) is produced from CMP-N-acetyl-beta-neuraminate(2-) [PMID 9266697]; alpha-N-acetylneuraminosyl-(2->3)-[beta-D-galactosyl-(1->3)-N-acetyl-beta-D-galactosaminyl-(1->4)]-beta-D-galactosyl-(1->4)-beta-D-glucosyl-(1<->1')-N-acylsphingosine [PMID 9266697]; alpha-Neu5Ac-(2->3)-beta-D-Gal-(1->3)-beta-D-GalNAc-(1->4)-beta-D-Gal-(1->4)-beta-D-Glc-(1<->1')-Cer.
alpha-N-acetylneuraminosyl-(2->3)-beta-D-galactosyl-(1->3)-N-acetyl-beta-D-galactosaminyl-(1->4)-[alpha-N-acetylneuraminosyl-(2->3)]-beta-D-galactosyl-(1->4)-beta-D-glucosyl-(1<->1')-N-acylsphingosine(2-) is used to produce alpha-Neu5Ac-(2->3)-beta-D-Gal-(1->3)-[alpha-Neu5Ac-(2->6)]-beta-D-GalNAc-(1->4)-[alpha-Neu5Ac-(2->3)]-beta-D-Gal-(1->4)-beta-D-Glc-(1<->1')-Cer; alpha-Neu5Ac-(2->8)-alpha-Neu5Ac-(2->3)-beta-Gal-(1->3)-beta-GalNAc-(1->4)-[alpha-Neu5Ac-(2->3)]-beta-Gal-(1->4)-beta-Glc-(1<->1')-Cer [PMID 9199191]; cytidine 5'-monophosphate(2-) [PMID 8910600, 9199191, 34982351].
alpha-N-acetylneuraminosyl-(2->3)-beta-D-galactosyl-(1->3)-N-acetyl-beta-D-galactosaminyl-(1->4)-[alpha-N-acetylneuraminosyl-(2->3)]-beta-D-galactosyl-(1->4)-beta-D-glucosyl-(1<->1')-N-acylsphingosine(2-) reacts with CMP-N-acetyl-beta-neuraminate(2-) [PMID 8910600, 9199191, 34982351].